NUMA1: pathway-derived functional interactions
Reactome functional interaction network. Organism: Homo sapiens.

- NUMA1 is acted on by [activation] CASP3, CASP6.
- NUMA1 is acted on by [catalysis, same complex, shared input] CDK1.
- NUMA1 is acted on by [catalysis] CCNB1.
- NUMA1 is functionally linked, without direction, to [same complex, shared input] ACTR1A, AKAP9, ALMS1, CCP110, CDK5RAP2, CEP131, CEP135, CEP152, CEP164, CEP192, CEP250, CEP290, CEP41, CEP43, CEP57, CEP63, CEP70, CEP72, CEP76, CEP78, CETN2, CKAP5, CLASP1, CNTRL, CPAP, CSNK1D, CSNK1E, DCTN1, DCTN2, DCTN3, DYNC1H1, DYNC1I2, DYNLL1, HAUS1, HAUS2, HAUS3, HAUS4, HAUS5, HAUS6, HAUS7, HAUS8, HSP90AA1, MAPRE1, MZT1, MZT2A, MZT2B, NDE1, NEDD1, NEK2, NINL, NME7, ODF2, OFD1, PAFAH1B1, PCM1, PCNT, PLK1, PLK4, PPP2R1A, PRKACA, PRKAR2B, SDCCAG8, SFI1, SSNA1, TUBA1A, TUBA4A, TUBB, TUBB4A, TUBB4B, TUBG1, TUBG2, TUBGCP2, TUBGCP3, TUBGCP4, TUBGCP5, TUBGCP6, YWHAE, YWHAG.